A human disease entry

[Genes]
  SLC12A3 (solute carrier family 12 member 3)

[Pathways]
  Parathyroid hormone synthesis, secretion and action (hsa04928)

[Networks]
  Hormone/cytokine signaling (nt06325)

Name of this disease: Gitelman syndrome
KEGG disease H00240
Category: Endocrine and metabolic disease

Gitelman syndrome (GTLMNS) is an autosomal recessive renal tubular disorder characterized by hypokalemia, metabolic alkalosis, hypomagnesemia, and hypocalciuria and is caused by mutations in the thiazide-sensitive sodium chloride transporter.

[Classification]
  Human diseases in ICD-11 classification > 05 Endocrine, nutritional or metabolic diseases > Metabolic disorders > Disorders of metabolite absorption or transport > 5C64  Disorders of mineral absorption or transport
  Pathway-based classification of diseases > Endocrine system > nt06325  Hormone/cytokine signaling

[Cross-references]
  ICD-11: 5C64.41
  MeSH: D053579
  OMIM: 263800

[References]
  Knoers NV and Levtchenko EN. Gitelman syndrome. Orphanet J Rare Dis 3:22 (2008) doi:10.1186/1750-1172-3-22
  Glaudemans B et al. Novel NCC mutants and functional analysis in a new cohort of patients with Gitelman syndrome. Eur J Hum Genet 20:263-70 (2012) PMID:22009145 [SLC12A3]
